Possible Homo sapiens genes, matched automatically to the figure's text: C3, C4A, C4B

Caption: Classical pathway of complement activation by antibody. After the first component of complement (C1) binds to Fc portions of closely spaced antibodies, it splits C4 into C4a and C4b. C4b can bind covalently to proteins or carbohydrates on cell membranes. C2 associates with C4b and is split by C1. The complex of C2a and C3b is called the C3 convertase because it is capable of cleaving C3 into C3a and C3b. C3b, like C4b, can bind covalently to cell membranes. C3b associated with C4bC2a forms a C5 convertase that splits C5 into C5a and C5b. Neutrophils and macrophages have receptors for most of these split products (C4b, C3b, iC3b, C3a, C5a as well as the Fc segment of antibodies). C5b initiates the assembly of the terminal complement components (C6, C7, C8 and C9) into a pore-forming structure, the membrane attack complex (MAC), that can insert into a cell membrane. This cascade is regulated at several steps, especially at the C3 and C5 convertases, by membrane bound and soluble regulatory molecules. For example, decay accelerating factor (DAF; CD55) is a membrane protein that accelerates the dissociation of the convertases. This limits the amount of C3b bound to the surface of cells. Membrane co-factor protein (MCP; CD46) is a transmembrane glycoprotein that acts as a cofactor for soluble factor I to cleave C4b and C3b into enzymatically inactive iC4b and iC3b and then C4d and C3d, respectively.
Paper: Immunological Challenges of Cardiac Transplantation: The need for better animal models to answer current clinical questions. Jennifer R. Wehner, et al. J Clin Immunol. ;29(6):722-729. PMC2975936, F1
Pathway figure: Classical pathway of complement activation by antibody
